Automatic matches of the figure's words to Homo sapiens gene names (unchecked): NUCKS1, MIR137, IL6, MIR99A, MIR100
Automatic matches of the figure's words to Mus musculus gene names (unchecked): Tl, Trp53, Nucks1, Mir137, Il6, Mir99a, Mir100

Caption: The metabolic pathway of NUCKS1 in physiological and pathological process. In in vivo studies, NUCKS1 plays the important roles in other metabolic diseases, especially involving in regulating insulin metabolism. NUCKS1 has correlation with the inflammatory immune diseases via involving in up-and-down certain cytokines and activating some pathways. In in vitro studies, NUCKS1 has connection with miRNA, but the expression level of them is inversely. Meanwhile, NUCKS1 plays significant roles in DNA damage response and participates in DNA repair pathway.
Paper: Roles of NUCKS1 in Diseases: Susceptibility, Potential Biomarker, and Regulatory Mechanisms. Pengru Huang, et al. Biomed Res Int. 2018;2018:7969068. PMC5830027, F2
Pathway figure: Metabolic pathway of NUCKS1 in physiological and pathological process
